Pathway figure: Dyslipidemia in retinal metabolic disorders
Paper: Dyslipidemia in retinal metabolic disorders. Zhongjie Fu, et al. EMBO Mol Med. 2019 Oct;11(10):e10473. PMC6783651, Figure 1
Text mining of the figure suggests these Homo sapiens genes: HMOX2, XRCC1
